Complex: KCNH5 homotetramer
Species: Homo sapiens
Database: CORUM
Description: Human Eag2 is a voltage-gated potassium channel with unique delayed rectifying gating kinetics.
Functions: voltage-gated potassium channel activity; inward rectifying potassium channel; potassium ion transmembrane transport
Drugs: The quinidine inhibits function of KCNH5 (PMID: 18476673).
Cell line: HEK293 cells
Purification: electron microscopy
Reference: PMID 36928654

Subunits (1):
- KCNH5 (potassium voltage-gated channel subfamily H member 5): Voltage-gated delayed rectifier potassium channel KCNH5
